EC 1.1.1.2: alcohol dehydrogenase (NADP+) (BRENDA) (part 8 of 10)

Lyashenko, A.V.; Bezsudnova, E.Y.; Gumerov, V.M.; Lashkov, A.A.; Mardanov, A.V.; Mikhailov, A.M.; Polyakov, K.M.; Popov, V.O.; Ravin, N.V.; Skryabin, K.G.; Zabolotniy, V.K.; Stekhanova, T.N.; Kovalchuk, M.V. Expression, purification and crystallization of a thermostable short-chain alcohol dehydrogenase from the archaeon Thermococcus sibiricus (2010), Acta Crystallogr. Sect. F, 66, 655-657.
Organisms: Thermococcus sibiricus, Thermococcus sibiricus DSM 12597
Protein: TSIB_0319 (C6A190) [Thermococcus sibiricus, Thermococcus sibiricus DSM 12597]
Substrates and products: 1-propanol + NADP+ -> propanal + NADPH + H+ [Thermococcus sibiricus, Thermococcus sibiricus DSM 12597]
Cofactors: NADP+ [Thermococcus sibiricus]
Temperature optimum: 60 °C (assay at) [Thermococcus sibiricus]
Crystal structure: to 1.68 A resolution, crystals belong to space group I222, with unit-cell parameters a = 55.63, b = 83.25, c = 120.75 A [Thermococcus sibiricus]
Cloning: expression in Escherichia coli [Thermococcus sibiricus]
Names used: Adh319 [Thermococcus sibiricus]

Stekhanova, T.N.; Mardanov, A.V.; Bezsudnova, E.Y.; Gumerov, V.M.; Ravin, N.V.; Skryabin, K.G.; Popov, V.O. Characterization of a thermostable short-chain alcohol dehydrogenase from the hyperthermophilic archaeon Thermococcus sibiricus (2010), Appl. Environ. Microbiol., 76, 4096-4098.
Organisms: Thermococcus sibiricus, Thermococcus sibiricus DSM 12597
Protein: TSIB_0319 (C6A190) [Thermococcus sibiricus, Thermococcus sibiricus DSM 12597]
Substrates and products: (S)-2-butanol + NADP+ -> butanone + NADPH + H+ (196% of the activity with 2-propanol, 2fold preference for (S)-2-butanol over (RS)-2-butanol) [Thermococcus sibiricus]; 2-pentanol + NADP+ -> pentan-2-one + NADPH + H+ (67% of the activity with 2-propanol) [Thermococcus sibiricus]; 2-propanol + NADP+ -> acetone + NADPH + H+ [Thermococcus sibiricus, Thermococcus sibiricus DSM 12597]; benzyl alcohol + NADP+ -> benzaldehyde + NADPH + H+ (180% of the activity with 2-propanol) [Thermococcus sibiricus, Thermococcus sibiricus DSM 12597]; cellobiose + NADP+ -> ? + NADPH + H+ (71% of the activity with 2-propanol) [Thermococcus sibiricus, Thermococcus sibiricus DSM 12597]; D-arabinose + NADP+ -> D-arabitol + NADPH + H+ (200% of the activity with 2-propanol. D-arabinose is preferred over L-arabinose) [Thermococcus sibiricus]; D-glucose + NADP+ -> ? + NADPH + H+ (146% of the activity with 2-propanol) [Thermococcus sibiricus, Thermococcus sibiricus DSM 12597]; D-xylose + NADP+ -> ? + NADPH + H+ (246% of the activity with 2-propanol) [Thermococcus sibiricus]; dimethylglyoxal + NADPH + H+ -> ? + NADP+ (270% of the activity with pyruvaldehyde) [Thermococcus sibiricus]; pyruvaldehyde + NADPH + H+ -> lactaldehyde + NADP+ [Thermococcus sibiricus, Thermococcus sibiricus DSM 12597]
Cofactors: NADP+ [Thermococcus sibiricus]; NADPH [Thermococcus sibiricus]
Metals and ions: KCl (600 mM, 147% of initial activity) [Thermococcus sibiricus]; NaCl (400 mM, 206% of initial activity) [Thermococcus sibiricus]
Inhibitors (-): EDTA (5 mM, 80% of initial activity) [Thermococcus sibiricus]; Fe2+ (10 mM, 74% of initial activity) [Thermococcus sibiricus]; Mg2+ (10 mM, 78% of initial activity) [Thermococcus sibiricus]; Zn2+ (10 mM, 79% of initial activity) [Thermococcus sibiricus]
KM: 0.02 mM for NADPH (pH 7.5, 60°C) [Thermococcus sibiricus]; 0.022 mM for NADP+ (pH 10.5, 60°C) [Thermococcus sibiricus]; 17.75 mM for Pyruvaldehyde (pH 7.5, 60°C) [Thermococcus sibiricus]; 54.4 mM for D-xylose (pH 10.5, 60°C) [Thermococcus sibiricus]; 168 mM for 2-propanol (pH 10.5, 60°C) [Thermococcus sibiricus]
kcat: 0.45 s-1 for NADP+ (pH 10.5, 60°C) [Thermococcus sibiricus]; 0.53 s-1 for 2-propanol (pH 10.5, 60°C) [Thermococcus sibiricus]; 0.7 s-1 for D-xylose (pH 10.5, 60°C) [Thermococcus sibiricus]; 1.51 s-1 for NADPH (pH 7.5, 60°C) [Thermococcus sibiricus]; 2.04 s-1 for Pyruvaldehyde (pH 7.5, 60°C) [Thermococcus sibiricus]
pH optimum: 7.5 (assay at, reduction of ketones) [Thermococcus sibiricus]; 10.5 (assay at, oxidation of alcohols) [Thermococcus sibiricus]
Thermal stability: 70 °C (1.5 h, no loss of activity) [Thermococcus sibiricus]; 80 °C (1.5 h, no loss of activity) [Thermococcus sibiricus]; 90 °C (half-life 2 h) [Thermococcus sibiricus]; 100 °C (half-life 1 h) [Thermococcus sibiricus]
Cloning: expression in Escherichia coli [Thermococcus sibiricus]

Ausili, A.; Vitale, A.; Labella, T.; Rosso, F.; Barbarisi, A.; Gómez-Fernández, J.C.; D'Auria, S. Alcohol dehydrogenase from the hyperthermophilic archaeon Pyrobaculum aerophilum: stability at high temperature (2012), Arch. Biochem. Biophys., 525, 40-46.
Organisms: Pyrobaculum aerophilum, Pyrobaculum aerophilum DSM 7523
Protein: PAE2687 (Q8ZUP0) [Pyrobaculum aerophilum, Pyrobaculum aerophilum DSM 7523]
Thermal stability: 83 °C (denaturation at) [Pyrobaculum aerophilum]; 120 °C (complete and irreversible protein unfolding) [Pyrobaculum aerophilum]
Names used: PyAeADHII [Pyrobaculum aerophilum]

Vitale, A.; Rosso, F.; Barbarisi, A.; Labella, T.; D'Auria, S. Properties and evolution of an alcohol dehydrogenase from the Crenarchaeota Pyrobaculum aerophilum (2010), Gene, 461, 26-31.
Organisms: Pyrobaculum aerophilum
kcat/KM: 716 mM-1 s-1 for 3,4-dihydro-1(2H)-naphthalenone (95°C, pH 7.5)

Alsafadi, D.; Paradisi, F. Covalent immobilization of alcohol dehydrogenase (ADH2) from Haloferax volcanii: how to maximize activity and optimize performance of halophilic enzymes (2014), Mol. Biotechnol., 56, 240-247.
Organisms: Haloferax volcanii
Substrates and products: ethanol + NADP+ -> acetaldehyde + NADPH + H+
Cofactors: NADP+
Metals and ions: KCl (both soluble and immobilized enzymes display an optimum activity at 4 M KCl, and no activity is detected at zero salt concentration)
pH optimum: 10 (assay at)
Temperature optimum: 50 °C (assay at)
Temperature range: 60 °C (at 60°C the immobilized enzyme shows 20% higher activity compared to the soluble form)
Stability: following incubation at 5°C, pH 8.0 (100 mM Tris/HCl buffer), for 24 h with 30% DMSO and 30% methanol the immobilized enzyme retains 55 and 60%, respectively. Upon increasing the incubation time to 72 h the immobilized enzyme retains 55% and 45% activity, respectively; in 3 M KCl the immobilized enzyme retains 80% of its original activity after 9 days at 5°C whereas the free crude enzyme retains 60% under same conditions; the immobilization process (48 h of incubation of the enzyme with Ni-epoxy Sepabeads support in 100 mM Tris-HCl buffer, pH 8, containing 3 M KCl at 5°C) increases the enzyme stability, thermal activity, and organic solvents tolerance when compared to its soluble counterpart, indicating that the immobilization enhances the structural and conformational stability.
Purification: one step purification-immobilization on metal chelate-epoxy Sepabeads
Names used: HvADH2

Vitale, A.; Thorne, N.; Lovell, S.; Battaile, K.P.; Hu, X.; Shen, M.; D'Auria, S.; Auld, D.S. Physicochemical characterization of a thermostable alcohol dehydrogenase from Pyrobaculum aerophilum (2013), PLoS One, 8, e63828.
Organisms: Pyrobaculum aerophilum, Pyrobaculum aerophilum DSM 7523
Protein: PAE2687 (Q8ZUP0) [Pyrobaculum aerophilum, Pyrobaculum aerophilum DSM 7523]
Substrates and products: 3,4-dihydro-1(2H)-naphthalenone + NADPH + H+ <=> 1,2,3,4-tetrahydronaphthalen-1-ol + NADP+ (3,4-dihydro-1(2H)-naphthalenone i.e. alpha-tetralone) [Pyrobaculum aerophilum, Pyrobaculum aerophilum DSM 7523]
Metals and ions: Zn2+ (the enzyme contains both structural and catalytic Zn2+) [Pyrobaculum aerophilum]
Inhibitors (-): 1-(2-(bis-(4-fluorophenyl)methoxy)ethyl)-4-(3-phenyl-2-propenyl)piperazine (i.e. GBR13069. 0.08 mM, 61% inhibition) [Pyrobaculum aerophilum]; 1-(2-diphenylmethoxyethyl)-4-(3-phenyl-2-propenyl)-piperazine (GBR12783, i.e. 0.08 mM, 59% inhibition) [Pyrobaculum aerophilum]; flunarizine (0.08 mM, 54% inhibition) [Pyrobaculum aerophilum]
Temperature optimum: 37 °C (assay at) [Pyrobaculum aerophilum]
Crystal structure: sitting drop vapour diffusion plates at 20°C. Crystal structure and X-ray fluorescence of wild-type and cobalt-substituted enzyme. Cocrystal structure of the enzyme with NADPH and analysis of the putative active site [Pyrobaculum aerophilum]

Asako, H.; Shimizu, M.; Itoh, N. Engineering of NADPH-dependent aldo-keto reductase from Penicillium citrinum by directed evolution to improve thermostability and enantioselectivity (2008), Appl. Microbiol. Biotechnol., 80, 805-812.
Organisms: Penicillium citrinum, Penicillium citrinum IFO 4631
Substrates and products: ethyl 4-chloro-3-oxobutanoate + NADPH + H+ -> ethyl (S)-4-chloro-3-hydroxybutanoate + NADP+ [Penicillium citrinum, Penicillium citrinum IFO 4631]; methyl 4-bromo-3-oxobutanoate + NADPH + H+ -> methyl (S)-4-bromo-3-hydroxybutanoate + NADP+ [Penicillium citrinum, Penicillium citrinum IFO 4631]
Cofactors: NADPH [Penicillium citrinum]
KM: 1.2 mM for methyl 4-bromo-3-oxobutanoate (wild-type, pH 6.5, 30°C) [Penicillium citrinum]; 1.2 mM for methyl 4-bromo-3-oxobutanoate (mutant L54Q, pH 6.5, 30°C) [Penicillium citrinum]
kcat/KM: 1160 mM-1 s-1 for methyl 4-bromo-3-oxobutanoate (mutant L54Q, pH 6.5, 30°C) [Penicillium citrinum]; 1420 mM-1 s-1 for methyl 4-bromo-3-oxobutanoate (wild-type, pH 6.5, 30°C) [Penicillium citrinum]
Variants: K245R (mutation leads to improved thermostability) [Penicillium citrinum]; L54Q (mutant retains 62% of its initial activity after heat treatment at 30°C for 6 h and mutation confers improved enantioselectivity) [Penicillium citrinum]; L54Q/K245R/N271D (mutant displays improved thermostability and mutation confers improved enantioselectivity) [Penicillium citrinum]; L54Q/R104C (mutation leads to improved thermostability and enantioselectivity) [Penicillium citrinum]; N271D (mutation leads to improved thermostability) [Penicillium citrinum]
Thermal stability: 30 °C (6 h, 15% residual activity for wild-type) [Penicillium citrinum]; 40 °C (2 h, remaining activity is 1.7% for wild-type, 3.8% for mutant K245R, 10.1% for mutant N271D, and 74.9% for mutant L54Q/R104C) [Penicillium citrinum]; 45 °C (7 h, complete loss of activity for wild-type, 69.9% residual activity for mutant L54Q/K245R/N271D, 18.1% for mutant L54Q/R104C/K245R/N271D) [Penicillium citrinum]
Cloning: expression in Escherichia coli [Penicillium citrinum]

Inokuma, K.; Nakashimada, Y.; Akahoshi, T.; Nishio, N. Characterization of enzymes involved in the ethanol production of Moorella sp. HUC22-1 (2007), Arch. Microbiol., 188, 37-45.
Organisms: Moorella sp. HUC22-1
Substrates and products: acetaldehyde + NADPH + H+ <=> ethanol + NADP+; butan-1-ol + NADP+ <=> butanal + NADPH + H+ (isoform AdhA, 238% of the activity with acetaldehyde); butanal + NADPH + H+ <=> butan-1-ol + NADP+ (isoform AdhA, 625%, isoform AdhB, 108% of the activity with acetaldehyde); ethanol + NADP+ <=> acetaldehyde + NADPH + H+ (isoform AdhB: no oxidation of ethanol); isobutanol + NADP+ <=> isobutyl aldehyde + NADPH + H+ (isoform AdhA, 221% of the activity with acetaldehyde); isobutyl aldehyde + NADPH + H+ <=> isobutanol + NADP+ (isoform AdhA, 469%, isoform AdhB, 48% of the activity with acetaldehyde); propan-1-ol + NADP+ <=> propanal + NADPH + H+ (isoform AdhA, 162% of the activity with acetaldehyde); propanal + NADPH + H+ <=> propan-1-ol + NADP+ (isoform AdhA, 50%, isoform AdhB, 62% of the activity with acetaldehyde)
Cofactors: isoform AdhA, less than 1% activity with NAD(H), isoform AdhB, no activity with NAD(H); NADPH
KM: 10 mM for acetaldehyde (isoform AdhA, pH 8.0, 60°C); 40 mM for ethanol (isoform AdhA, pH 8.0, 60°C); 55.8 mM for acetaldehyde (isoform AdhB, pH 8.0, 60°C)
Specific activity: 0.032 µmol/min/mg (isoform AdhA, oxidation of ethanol, cofactor NAD+, pH 8.0, 60°C); 0.049 µmol/min/mg (isoform AdhA, reduction of acetaldehyde, cofactor NADH, pH 8.0, 60°C); 2.9 µmol/min/mg (isoform AdhB, reduction of acetaldehyde, cofactor NADPH, pH 8.0, 60°C); 11.9 µmol/min/mg (isoform AdhA, oxidation of ethanol, cofactor NADP+, pH 8.0, 60°C); 50.4 µmol/min/mg (isoform AdhA, reduction of acetaldehyde, cofactor NADPH, pH 8.0, 60°C)
pH optimum: 8 (reduction of acetaldehyde); 10 (oxidation of ethanol)
Temperature optimum: 60 °C (at pH 8.0)
Temperature range: 50 °C (isoform AdhA, 84%, isoform AdhB, 26% of maximum activity); 70 °C (isoform AdhA, 61%, isoform AdhB 64% of maximum activity)
Cloning: expression in Escherichia coli
Application: synthesis (50 microg of alcohol dehydrogenase AdhA, EC 1.1.1.2, and 50 microg actaldehyde dehydrogenase AldH, EC 1.2.1.10,in buffer solution (pH 8.0) containing NADPH, NADH and acetyl-CoA at 60°C, produce 1.6 mM ethanol from 3 mM acetyl-CoA after 90 min)
Names used: AdhA; AdhB

Lamed, R.J.; Zeikus, J.G. Novel NADP-linked alcohol-aldehyde/ketone oxidoreductase in thermophilic ethanologenic bacteria (1981), Biochem. J., 195, 183-190.
Organisms: Thermoanaerobacter brockii
Substrates and products: acetone + NADPH + H+ -> propan-2-ol + NADP+ (about 13% of the activity with butan-2-ol); butan-2-ol + NADP+ <=> butanone + NADPH + H+ (good substrate); butanone + NADPH + H+ <=> butan-2-ol + NADP+; cyclohexanol + NADP+ -> cyclohexanone + NADPH + H+ (about 15% of the activity with butan-2-ol); activity of the reversible enzyme is highest for secondary alcohols and decreases in order of acetaldehyde, linear ketones, cyclic ketones and primary alcohols. It is active on five- to seven-membered ring ketones but not with cyclo-octanone as substrate; pent-1-en-3-ol + NADP+ -> pent-1-en-3-one + NADPH + H+ (good substrate); propan-2-ol + NADP+ -> acetone + NADPH + H+ (good substrate)
Cofactors: no activity with NAD(H); NADPH
Inhibitors (-): 4-chloromercuribenzoate (1 mM, complete inactivation); not inhibitory: EDTA (5 mM), MgCl2 (10 mM), CaCl2 (1O mM), CuCl2 (1 mM) and ZnCl2 (1 mM)
KM: 0.12 mM for Butanone (pH 7.8, 40°C); 0.31 mM for butan-2-ol (pH 7.8, 40°C); 0.7 mM for acetone (pH 7.8, 40°C)
Subunits: tetramer (4 * 40000, SDS-PAGE)
Molecular weight: 40000 Da (4 * 40000, SDS-PAGE); 150000 Da (gel filtration)
pH optimum: 7.8
pH range: 7-9 (more than 50% of maximum activity)
Thermal stability: 65 °C (70 min, no loss of activity)

Chung, D.; Verbeke, T.J.; Cross, K.L.; Westpheling, J.; Elkins, J.G. Expression of a heat-stable NADPH-dependent alcohol dehydrogenase in Caldicellulosiruptor bescii results in furan aldehyde detoxification (2015), Biotechnol. Biofuels, 8, 102.
Organisms: Thermoanaerobacter pseudethanolicus, Thermoanaerobacter pseudethanolicus ATCC 33223
Protein: Teth39_1597 (B0KB53) [Thermoanaerobacter pseudethanolicus, Thermoanaerobacter pseudethanolicus ATCC 33223]
Subunits: x * 44000, recombinant protein including His-tag, SDS-PAGE [Thermoanaerobacter pseudethanolicus]
Molecular weight: 44000 Da (x * 44000, recombinant protein including His-tag, SDS-PAGE) [Thermoanaerobacter pseudethanolicus]
Application: synthesis (expression of BdhA enzyme in Caldicellulosiruptor bescii confers increased resistance of the engineered strain to both furfural and 5-hydroxymethylfurfural. In presence of 15 mM of either furan aldehyde, the ability to eliminate furfural or 5-hydroxymethylfurfural from the culture medium is significantly improved in the engineered strain) [Thermoanaerobacter pseudethanolicus]
Names used: BdhA [Thermoanaerobacter pseudethanolicus]; Teth39_1597 [Thermoanaerobacter pseudethanolicus]

Ma, K.; Loessner, H.; Heider, J.; Johnson, M.K.; Adams, M.W. Effects of elemental sulfur on the metabolism of the deep-sea hyperthermophilic archaeon Thermococcus strain ES-1: characterization of a sulfur-regulated, non-heme iron alcohol dehydrogenase (1995), J. Bacteriol., 177, 4748-4756.
Organisms: Thermococcus paralvinellae, Thermococcus paralvinellae ES-1
Substrates and products: 1-butanol + NADP+ <=> butanal + NADPH + H+ (130% of the activity with ethanol) [Thermococcus paralvinellae, Thermococcus paralvinellae ES-1]; 1-heptanol + NADP+ <=> heptanal + NADPH + H+ (114% of the activity with ethanol) [Thermococcus paralvinellae]; 1-hexanol + NADP+ <=> hexanal + NADPH + H+ (165% of the activity with ethanol) [Thermococcus paralvinellae]; 1-pentanol + NADP+ <=> pentanal + NADPH + H+ (135% of the activity with ethanol) [Thermococcus paralvinellae]; 1-propanol + NADP+ <=> propanal + NADPH + H+ (102% of the activity with ethanol) [Thermococcus paralvinellae]; 2-phenylacetaldehyde + NADPH + H+ <=> 2-phenylethanol + NADP+ [Thermococcus paralvinellae]; 2-phenylethanol + NADP+ <=> 2-phenylacetaldehyde + NADPH + H+ (70% of the activity with ethanol) [Thermococcus paralvinellae]; acetaldehyde + NADPH + H+ <=> ethanol + NADP+ [Thermococcus paralvinellae, Thermococcus paralvinellae ES-1]; ethanol + NADP+ <=> acetaldehyde + NADPH + H+ [Thermococcus paralvinellae, Thermococcus paralvinellae ES-1]; isobutanol + NADP+ <=> isobutanal + NADPH + H+ (93% of the activity with ethanol) [Thermococcus paralvinellae, Thermococcus paralvinellae ES-1]; enzyme utilizes NADP(H) as a cofactor and preferentially catalyzes aldehyde reduction [Thermococcus paralvinellae, Thermococcus paralvinellae ES-1]
Cofactors: NADH (about 0.1% of the activity with NADPH) [Thermococcus paralvinellae]; NADPH [Thermococcus paralvinellae]
Metals and ions: Iron (enzyme contains 1 g-atom of Fe per subunit, present as a mixture of ferrous and ferric forms) [Thermococcus paralvinellae]; except for iron, no other metals are detected [Thermococcus paralvinellae]
KM: 0.014 mM for NADPH (pH 8.0, 80°C) [Thermococcus paralvinellae]; 0.05 mM for 2-phenylacetaldehyde (pH 8.0, 80°C) [Thermococcus paralvinellae]; 0.25 mM for acetaldehyde (pH 8.0, 80°C) [Thermococcus paralvinellae]; 6.3 mM for NADP+ (pH 8.0, 80°C) [Thermococcus paralvinellae]; 8 mM for ethanol (pH 8.0, 80°C) [Thermococcus paralvinellae]; 15 mM for 2-phenylethanol (pH 8.0, 80°C) [Thermococcus paralvinellae]
kcat/KM: 2.1 mM-1 s-1 for 2-phenylethanol (pH 8.0, 80°C) [Thermococcus paralvinellae]; 6 mM-1 s-1 for ethanol (pH 8.0, 80°C) [Thermococcus paralvinellae]; 76.4 mM-1 s-1 for acetaldehyde (pH 8.0, 80°C) [Thermococcus paralvinellae]; 300 mM-1 s-1 for 2-phenylacetaldehyde (pH 8.0, 80°C) [Thermococcus paralvinellae]; 345 mM-1 s-1 for NADPH (pH 8.0, 80°C) [Thermococcus paralvinellae]; 2990 mM-1 s-1 for NADP+ (pH 8.0, 80°C) [Thermococcus paralvinellae]
Function: physiological function (the specific activities of ADH, formate benzyl viologen oxidoreductase, and hydrogenase dramatically increase in cells grown under sulfur limitation. This is accompanied by increased amounts of H2 and alcohol (ethanol and butanol). Under S0 limitation, ADH may reduce to alcohols the aldehydes that are generated by fermentation, thereby serving to dispose of excess reductant) [Thermococcus paralvinellae]
Localisation: cytoplasm [Thermococcus paralvinellae]
Subunits: homotetramer (4 * 46000, SDS-PAGE) [Thermococcus paralvinellae]
Molecular weight: 20000 Da (gel filtration) [Thermococcus paralvinellae]; 46000 Da (4 * 46000, SDS-PAGE) [Thermococcus paralvinellae]
Thermal stability: 85 °C (half-life 85 h) [Thermococcus paralvinellae]; 95 °C (half-life 4 h) [Thermococcus paralvinellae]; 105 °C (melting temperature) [Thermococcus paralvinellae]
Names used: ADH [Thermococcus paralvinellae]

Patel, J.M.; Musa, M.M.; Rodriguez, L.; Sutton, D.A.; Popik, V.V.; Phillips, R.S. Mutation of Thermoanaerobacter ethanolicus secondary alcohol dehydrogenase at Trp-110 affects stereoselectivity of aromatic ketone reduction (2014), Org. Biomol. Chem., 12, 5905-5910.
Organisms: Thermoanaerobacter ethanolicus
Substrates and products: (R)-1-phenyl-2-propanol + NADP+ -> phenylacetone + NADPH + H+; (S)-1-phenyl-2-propanol + NADP+ <=> phenylacetone + NADPH + H+; 1-phenyl-2-butanone + NADPH + H+ -> (S)-1-phenyl-2-butanol + NADP+; 4-phenyl-2-butanone + NADPH + H+ -> (S)-4-phenyl-2-butanol + NADP+; phenylacetone + NADPH + H+ <=> (S)-1-phenyl-2-propanol + NADP+
Cofactors: NADP+; NADPH
kcat: 0.008 s-1 for (R)-1-phenyl-2-propanol (mutant W110L, pH 8.9, 50°C); 0.025 s-1 for (R)-1-phenyl-2-propanol (mutant W110Q, pH 8.9, 50°C); 0.045 s-1 for (R)-1-phenyl-2-propanol (mutant W110M, pH 8.9, 50°C); 0.46 s-1 for (R)-1-phenyl-2-propanol (mutant W110I, pH 8.9, 50°C); 0.56 s-1 for (R)-1-phenyl-2-propanol (mutant W110A, pH 8.9, 50°C); 0.65 s-1 for (S)-1-phenyl-2-propanol (mutant W110L, pH 8.9, 50°C); 1.2 s-1 for (R)-1-phenyl-2-propanol (mutant W110V, pH 8.9, 50°C); 1.4 s-1 for (R)-1-phenyl-2-propanol (mutant W110G, pH 8.9, 50°C); 2.3 s-1 for (S)-1-phenyl-2-propanol (mutant W110Q, pH 8.9, 50°C); 4.5 s-1 for (S)-1-phenyl-2-propanol (mutant W110M, pH 8.9, 50°C); 17.8 s-1 for (S)-1-phenyl-2-propanol (mutant W110G, pH 8.9, 50°C); 18.8 s-1 for (S)-1-phenyl-2-propanol (mutant W110I, pH 8.9, 50°C); 31.1 s-1 for (S)-1-phenyl-2-propanol (mutant W110A, pH 8.9, 50°C); 38.6 s-1 for (S)-1-phenyl-2-propanol (mutant W110V, pH 8.9, 50°C)
kcat/KM: 0.0069 mM-1 s-1 for (R)-1-phenyl-2-propanol (mutant W110Q, pH 8.9, 50°C); 0.024 mM-1 s-1 for (R)-1-phenyl-2-propanol (mutant W110L, pH 8.9, 50°C); 0.121 mM-1 s-1 for (R)-1-phenyl-2-propanol (mutant W110M, pH 8.9, 50°C); 0.188 mM-1 s-1 for (R)-1-phenyl-2-propanol (mutant W110I, pH 8.9, 50°C); 0.284 mM-1 s-1 for (R)-1-phenyl-2-propanol (mutant W110A, pH 8.9, 50°C); 0.336 mM-1 s-1 for (R)-1-phenyl-2-propanol (mutant W110V, pH 8.9, 50°C); 0.551 mM-1 s-1 for (S)-1-phenyl-2-propanol (mutant W110Q, pH 8.9, 50°C); 0.639 mM-1 s-1 for (R)-1-phenyl-2-propanol (mutant W110G, pH 8.9, 50°C); 1.99 mM-1 s-1 for (S)-1-phenyl-2-propanol (mutant W110M, pH 8.9, 50°C); 2.51 mM-1 s-1 for (S)-1-phenyl-2-propanol (mutant W110L, pH 8.9, 50°C); 4.935 mM-1 s-1 for (S)-1-phenyl-2-propanol (mutant W110A, pH 8.9, 50°C); 5.8 mM-1 s-1 for (S)-1-phenyl-2-propanol (mutant W110G, pH 8.9, 50°C); 15.2 mM-1 s-1 for (S)-1-phenyl-2-propanol (mutant W110I, pH 8.9, 50°C); 45.3 mM-1 s-1 for (S)-1-phenyl-2-propanol (mutant W110V, pH 8.9, 50°C)
Variants: W110A (99.9% conversion of phenylacetone to 84.1% S-product); W110G (99.9% conversion of phenylacetone to 79% S-product, 95.8% conversion of 1-phenyl-2-butanone to 91.6% S-product, 99.1% conversion of 4-phenyl-2-butanone to 70.5% S-product); W110I (99.9% conversion of phenylacetone to 99.9% S-product, 99.4% conversion of 1-phenyl-2-butanone to 99.9% S-product, 99.1% conversion of 4-phenyl-2-butanone to 99.9% S-product); W110L (99.9% conversion of phenylacetone to 99.9% S-product, 98.9% conversion of 1-phenyl-2-butanone to 99.9% S-product, 99.2% conversion of 4-phenyl-2-butanone to 99.9% S-product); W110M (99.9% conversion of phenylacetone to 99.9% S-product, 97.3% conversion of 1-phenyl-2-butanone to 99.9% S-product, 99.3% conversion of 4-phenyl-2-butanone to 99.9% S-product); W110Q (99.9% conversion of phenylacetone to 99.9% S-product, 83.5% conversion of 1-phenyl-2-butanone to 99.9% S-product, 99.1% conversion of 4-phenyl-2-butanone to 99.9% S-product); W110V (99.9% conversion of phenylacetone to 99.9% S-product, 99.2% conversion of 1-phenyl-2-butanone to 99.9% S-product, 99.1% conversion of 4-phenyl-2-butanone to 99.9% S-product)

Munir, I.; Swati, Z.; Rashid, M.; Yamaji, R.; Inui, H.; Nakano, Y. Separation and properties of two novel NADP+-dependent alcohol dehydrogenases from Euglena gracilis Z (2006), Pak. J. Biol. Sci., 9, 2743-2747.
Organisms: Euglena gracilis, Euglena gracilis Z
Substrates and products: butan-1-ol + NADP+ -> butanal + NADPH + H+ (isoform ADH-I, 94%, isoform ADH II, 32% of the activity with hexan-1-ol) [Euglena gracilis, Euglena gracilis Z]; butan-2-ol + NADP+ -> butanone + NADPH + H+ (isoform ADH-I, 89%, isoform ADH II, 23% of the activity with hexan-1-ol) [Euglena gracilis, Euglena gracilis Z]; ethanol + NADP+ -> acetaldehyde + NADPH + H+ [Euglena gracilis, Euglena gracilis Z]; hexan-1-ol + NADP+ -> hexanal + NADPH + H+ [Euglena gracilis, Euglena gracilis Z]; hexan-1-ol + NADP+ -> hexanal + NADPH + H+ (best substrate tested) [Euglena gracilis]; octan-1-ol + NADP+ -> octanal + NADPH + H+ [Euglena gracilis]; octan-1-ol + NADP+ -> octanal + NADPH + H+ (isoform ADH-I, 85%, isoform ADH II, 50% of the activity with hexan-1-ol) [Euglena gracilis]; pentan-1-ol + NADP+ -> pentanal + NADPH + H+ [Euglena gracilis]; pentan-1-ol + NADP+ -> pentanal + NADPH + H+ (isoform ADH-I, 93%, isoform ADH II, 90% of the activity with hexan-1-ol) [Euglena gracilis]; propan-1-ol + NADP+ -> propanal + NADPH + H+ [Euglena gracilis, Euglena gracilis Z]
Cofactors: NADP+ [Euglena gracilis]
Specific activity: 29.7 µmol/min/mg (substrate ethanol, isoform ADH-1, pH 8.8, 55°C) [Euglena gracilis]; 30.06 µmol/min/mg (substrate propan-1-ol, isoform ADH-1, pH 8.8, 55°C) [Euglena gracilis]; 34.06 µmol/min/mg (substrate octan-1-ol, isoform ADH-1, pH 8.8, 55°C) [Euglena gracilis]; 37.32 µmol/min/mg (substrate pentan-1-ol, isoform ADH-1, pH 8.8, 55°C) [Euglena gracilis]; 40.04 µmol/min/mg (substrate hexan-1-ol, isoform ADH-1, pH 8.8, 55°C) [Euglena gracilis]; 58 µmol/min/mg (substrate octan-1-ol, isoform ADH-2, pH 8.8, 55°C) [Euglena gracilis]; 104.2 µmol/min/mg (substrate pentan-1-ol, isoform ADH-2, pH 8.8, 55°C) [Euglena gracilis]; 116.2 µmol/min/mg (substrate hexan-1-ol, isoform ADH-2, pH 8.8, 55°C) [Euglena gracilis]
pH optimum: 7.8-9.5 (isoform ADH-II) [Euglena gracilis]; 7.8-9.5 (isoform ADH-2) [Euglena gracilis]; 8-9 (isoform ADH-I) [Euglena gracilis]; 8-9 (isoform ADH-1) [Euglena gracilis]
Temperature optimum: 55 °C (assay at) [Euglena gracilis]; 60 °C (isoform ADH-1) [Euglena gracilis]; 60 °C (or above, isoform ADH-2) [Euglena gracilis]
Names used: ADH-1 [Euglena gracilis]; ADH-2 [Euglena gracilis]; ADH-I [Euglena gracilis]; ADH-II [Euglena gracilis]

Basen, M.; Schut, G.J.; Nguyen, D.M.; Lipscomb, G.L.; Benn, R.A.; Prybol, C.J.; Vaccaro, B.J.; Poole, F.L.; Kelly, R.M.; Adams, M.W. Single gene insertion drives bioalcohol production by a thermophilic archaeon (2014), Proc. Natl. Acad. Sci. USA, 111, 17618-17623.
Organisms: Thermoanaerobacter sp.
Protein: B0K3U7
Application: synthesis (synthetic pathway for bioalcohol production at 70°C by insertion of the gene for bacterial alcohol dehydrogenase AdhA into the archaeon Pyrococcus furiosus. The engineered strain converts glucose to ethanol via acetate and acetaldehyde, catalyzed by the host-encoded aldehyde ferredoxin oxidoreductase AOR and heterologously expressed AdhA, in an energy-conserving, redox-balanced pathway. The AOR/AdhA pathway also converts exogenously added aliphatic and aromatic carboxylic acids to the corresponding alcohol using glucose, pyruvate, and/or hydrogen as the source of reductant. By heterologous coexpression of a membrane-bound carbon monoxide dehydrogenase, CO is used as a reductant for converting carboxylic acids to alcoholsThe AOR/AdhA pathway is a potentially game-changing strategy for syngas fermentation, especially in combination with carbon chain elongation pathways)
Names used: AdhA; Teth514_0564

Ma, M.; Wang, X.; Zhang, X.; Zhao, X. Alcohol dehydrogenases from Scheffersomyces stipitis involved in the detoxification of aldehyde inhibitors derived from lignocellulosic biomass conversion (2013), Appl. Microbiol. Biotechnol., 97, 8411-8425.
Organisms: Scheffersomyces stipitis, Scheffersomyces stipitis ATCC 58785
Protein: ADH6 (A3GHL4), ADH4 (A3GHR6) [Scheffersomyces stipitis, Scheffersomyces stipitis ATCC 58785]
Substrates and products: 5-hydroxymethylfurfural + NADPH + H+ -> 5-hydroxymethylfurfuryl alcohol + NADP+ [Scheffersomyces stipitis, Scheffersomyces stipitis ATCC 58785]; acetaldehyde + NADPH + H+ -> ethanol + NADP+ [Scheffersomyces stipitis, Scheffersomyces stipitis ATCC 58785]; formaldehyde + NADPH + H+ -> methanol + NADP+ [Scheffersomyces stipitis, Scheffersomyces stipitis ATCC 58785]; furfural + NADH + H+ -> furfuryl alcohol + NAD+ [Scheffersomyces stipitis, Scheffersomyces stipitis ATCC 58785]; furfural + NADPH + H+ -> furfuryl alcohol + NADP+ [Scheffersomyces stipitis, Scheffersomyces stipitis ATCC 58785]
Cofactors: NAD+ (NADP+ is preferred over NAD+) [Scheffersomyces stipitis]; NADH (NADPH is preferred over NADH) [Scheffersomyces stipitis]; NADP+ (NADP+ is preferred over NAD+) [Scheffersomyces stipitis]; NADPH (NADPH is preferred over NADH) [Scheffersomyces stipitis]
KM: 0.24 mM for NADPH (substrate furfural, pH 7.2, 30°C) [Scheffersomyces stipitis]; 0.26 mM for NADPH (substrate 5-hydroxymethylfurfural, pH 7.2, 30°C) [Scheffersomyces stipitis]; 4.11 mM for NADPH (substrate furfural, pH 7.2, 30°C) [Scheffersomyces stipitis]; 20.55 mM for NADH (substrate furfural, pH 7.2, 30°C) [Scheffersomyces stipitis]; 23.84 mM for NADH (substrate furfural, pH 7.2, 30°C) [Scheffersomyces stipitis]
kcat: 2.21 s-1 for NADPH (substrate furfural, pH 7.2, 30°C) [Scheffersomyces stipitis]; 2.7 s-1 for NADH (substrate furfural, pH 7.2, 30°C) [Scheffersomyces stipitis]; 4.75 s-1 for NADPH (substrate furfural, pH 7.2, 30°C) [Scheffersomyces stipitis]; 6.23 s-1 for NADH (substrate furfural, pH 7.2, 30°C) [Scheffersomyces stipitis]; 6.5 s-1 for NADPH (substrate 5-hydroxymethylfurfural, pH 7.2, 30°C) [Scheffersomyces stipitis]
kcat/KM: 0.13 mM-1 s-1 for NADH (substrate furfural, pH 7.2, 30°C) [Scheffersomyces stipitis]; 0.26 mM-1 s-1 for NADH (substrate furfural, pH 7.2, 30°C) [Scheffersomyces stipitis]; 0.54 mM-1 s-1 for NADPH (substrate furfural, pH 7.2, 30°C) [Scheffersomyces stipitis]; 19.9 mM-1 s-1 for NADPH (substrate furfural, pH 7.2, 30°C) [Scheffersomyces stipitis]; 25.3 mM-1 s-1 for NADPH (substrate 5-hydroxymethylfurfural, pH 7.2, 30°C) [Scheffersomyces stipitis]
Specific activity: 1.11 µmol/min/mg (substrate formaldehyde, cofactor NADH, pH 7.2, 30°C) [Scheffersomyces stipitis]; 1.27 µmol/min/mg (substrate formaldehyde, cofactor NADPH, pH 7.2, 30°C) [Scheffersomyces stipitis]; 12.22 µmol/min/mg (substrate acetaldehyde, cofactor NADPH, pH 7.2, 30°C) [Scheffersomyces stipitis]; 15.56 µmol/min/mg (substrate acetaldehyde, cofactor NADH, pH 7.2, 30°C) [Scheffersomyces stipitis]
Expression: up-regulated (transcription levels of isoform ADH4 display more than 100fold increase in response to furfural and 150fold increase in response to hydroxymethylfurfural, respectively) [Scheffersomyces stipitis]
pH optimum: 6 [Scheffersomyces stipitis]
Temperature optimum: 30 °C [Scheffersomyces stipitis]
Cloning: expression in Saccharomyces cerevisiae [Scheffersomyces stipitis]
Names used: ADH4 [Scheffersomyces stipitis]; Adh6 [Scheffersomyces stipitis]

Elleuche, S.; Fodor, K.; von der Heyde, A.; Klippel, B.; Wilmanns, M.; Antranikian, G. Group III alcohol dehydrogenase from Pectobacterium atrosepticum: insights into enzymatic activity and organization of the metal ion-containing region (2014), Appl. Microbiol. Biotechnol., 98, 4041-4051.
Organisms: Pectobacterium atrosepticum, Pectobacterium atrosepticum DSM 18077, Pectobacterium atrosepticum DSM18077
Protein: U6CL97 [Pectobacterium atrosepticum, Pectobacterium atrosepticum DSM 18077]
Substrates and products: butanal + NADPH + H+ -> butan-1-ol + NADP+ [Pectobacterium atrosepticum, Pectobacterium atrosepticum DSM18077, Pectobacterium atrosepticum DSM 18077]; enzyme does not catalyze the oxidation of alcoholic substrates butanol, propanol, ethanol, methanol, glycerol, 1,3-propanediol, and 1,2-propandiol with NAD(P)+ as cofactor [Pectobacterium atrosepticum, Pectobacterium atrosepticum DSM18077, Pectobacterium atrosepticum DSM 18077]; pentanal + NADPH + H+ -> pentan-1-ol + NADP+ [Pectobacterium atrosepticum, Pectobacterium atrosepticum DSM18077, Pectobacterium atrosepticum DSM 18077]
Cofactors: NADPH [Pectobacterium atrosepticum]
Inhibitors (-): EDTA (0.1 mM, 38% residual activity. Activity is completely restored by the addition of 1 mM Co2+ and to 37% by addition of Ni2+, respectively) [Pectobacterium atrosepticum]; NADPH (strong inhibition at high NADPH concentrations, assay below 0.8 mM) [Pectobacterium atrosepticum]
KM: 0.1 mM for NADPH (pH 7.0, temperature not specified in the publication) [Pectobacterium atrosepticum]; 0.4 mM for pentanal (pH 7.0, temperature not specified in the publication) [Pectobacterium atrosepticum]; 6.8 mM for Butanal (pH 7.0, temperature not specified in the publication) [Pectobacterium atrosepticum]
kcat: 20.1 s-1 for Butanal (pH 7.0, temperature not specified in the publication) [Pectobacterium atrosepticum]; 49.2 s-1 for pentanal (pH 7.0, temperature not specified in the publication) [Pectobacterium atrosepticum]
kcat/KM: 3 mM-1 s-1 for Butanal (pH 7.0, temperature not specified in the publication) [Pectobacterium atrosepticum]; 123.1 mM-1 s-1 for pentanal (pH 7.0, temperature not specified in the publication) [Pectobacterium atrosepticum]
Variants: D194A (mutation in putative metal-coordinating residue, almost complete loss of activity) [Pectobacterium atrosepticum]; H198A (mutation in putative metal-coordinating residue, almost complete loss of activity) [Pectobacterium atrosepticum]; H267A (mutation in putative metal-coordinating residue, almost complete loss of activity) [Pectobacterium atrosepticum]; H281A (mutation in putative metal-coordinating residue, almost complete loss of activity) [Pectobacterium atrosepticum]; H363A (107% of wild-type activity) [Pectobacterium atrosepticum]
Subunits: dimer (2 * 42100, calculated, 2 * 42000, SDS-PAGE) [Pectobacterium atrosepticum]
Molecular weight: 42000 Da [Pectobacterium atrosepticum]; 42100 Da [Pectobacterium atrosepticum]; 71000 Da (gel filtration) [Pectobacterium atrosepticum]
pH optimum: 7 [Pectobacterium atrosepticum]
Temperature optimum: 40 °C [Pectobacterium atrosepticum]
Temperature range: 20-30 °C (30-60% of maximum activity) [Pectobacterium atrosepticum]
pI: 5.5 (calculated) [Pectobacterium atrosepticum]
Thermal stability: 4-40 °C (stable for at least 30 min) [Pectobacterium atrosepticum]; 50 °C (complete inactivation) [Pectobacterium atrosepticum]
Cloning: expression in Escherichia coli [Pectobacterium atrosepticum]
Names used: YqhD [Pectobacterium atrosepticum]